Caption: Phytotoxins and microbial effectors targeting the JA signaling components. Several microbes produce JA-Ile precursors or the JA-Ile mimic coronatine that are perceived by the JA-Ile receptor complex and induce degradation of JAZ repressors (see for specific examples). HopX1 from P. syringae pv. tabaci (Pta) 11528 encodes a cysteine protease that associates with JAZ proteins induces their degradation in a proteasome- and COI1-independent manner, likely via its cysteine protease activity []. HopZ1a from P. syringae pv. syringae (Pss) strain A2 encodes a cysteine protease/acetyltransferase that acetylates several JAZ proteins and induces their degradation through an undefined mechanism that is dependent on COI1 []. AvrB interacts with [] and phosphorylates MPK4, which triggers activation of JA signaling []. AvrB also induces the degradation of multiple JAZ proteins by positively regulating the PM H+-ATPase AHA1 to enhance bacterial penetration and virulence through RIN4 []. The ectomycorrhizal MiSSP7 effector interacts with PtJAZ6 and protects PtJAZ6 from JA-induced degradation, attenuating JA-dependent host defenses to promote fungal colonization and mutualism []. The oomycete downy mildew effector RxL44 directly interacts with the mediator subunit MED19a (Mediator19a), resulting in the proteasome-mediated degradation of MED19a, which shifts the balance of defense gene transcription from SA-responsive to JA/ET-mediated defense, enhancing susceptibility to biotrophs []. In all cases, degradation of JAZs leads to de-repression of the TFs that initiate the activation of JA-dependent gene expression, suppression of SA responses and plant susceptibility. Black arrows indicate activation of the indicated hormonal pathway. Black bars indicate inhibition of the indicated hormonal pathway. Dashed arrows denote indirect or unclear mechanism leading to the activation of the indicated hormonal pathway. A circled Ac indicates acetylation. A circled P indicates phosphorylation.
Paper: How Microbes Twist Jasmonate Signaling around Their Little Fingers. Selena Gimenez-Ibanez, et al. Plants (Basel). 2016 Mar;5(1):9. PMC4844426, F1
Pathway figure: Phytotoxins and microbial effectors targeting the JA signaling components
